RHEA:85911: N(6),N(6),N(6)-trimethyl-L-lysyl(20)-[histone H4] + 2-oxoglutarate + O2 = N(6),N(6)-dimethyl-L-lysyl(20)-[histone H4] + formaldehyde + succinate + CO2

Left side:
- N(6),N(6),N(6)-trimethyl-L-lysyl(20)-[histone H4]: GENERIC:15998; reactive part N(6),N(6),N(6)-trimethyl-L-lysine residue (CHEBI:61961, position 20)
- 2-oxoglutarate [2-oxoglutarate(2−)]: CHEBI:16810; formula C5H4O5, charge -2; SMILES O=C([O-])CCC(=O)C(=O)[O-]
- O2 [dioxygen]: CHEBI:15379; formula O2, charge 0; SMILES O=O
Right side:
- N(6),N(6)-dimethyl-L-lysyl(20)-[histone H4]: GENERIC:15556; reactive part N(6),N(6)-dimethyl-L-lysine residue (CHEBI:61976, position 20)
- formaldehyde: CHEBI:16842; formula CH2O, charge 0; SMILES C=O
- succinate [succinate(2−)]: CHEBI:30031; formula C4H4O4, charge -2; SMILES O=C([O-])CCC(=O)[O-]
- CO2 [carbon dioxide]: CHEBI:16526; formula CO2, charge 0; SMILES O=C=O
Reaction SMILES (left to right): *N[C@@H](CCCC[N+](C)(C)C)C(*)=O.O=C([O-])CCC(=O)C(=O)[O-].O=O>>*N[C@@H](CCCC[NH+](C)C)C(*)=O.[H]C([H])=O.O=C([O-])CCC(=O)[O-].O=C=O
Status: approved, chemically balanced.
Gene Ontology function: GO:0035575 histone H4K20 demethylase activity
Cross-references: MetaCyc RXN-20627

Enzymes curated in Swiss-Prot (9 proteins, 4 organisms):
- Homo sapiens (Human): RAD23A, Lysine-specific demethylase RAD23A (P54725; physiological direction left-to-right; experimental; PMID:32209475); RAD23B, Lysine-specific demethylase RAD23B (P54727; physiological direction left-to-right; experimental; PMID:32209475); RSBN1, Lysine-specific demethylase 9 (Q5VWQ0; physiological direction left-to-right; by similarity)
- Mus musculus (Mouse): Rad23a, Lysine-specific demethylase RAD23A (P54726; physiological direction left-to-right; by similarity); Rad23b, Lysine-specific demethylase RAD23B (P54728; physiological direction left-to-right; by similarity); Rsbn1, Lysine-specific demethylase 9 (Q80T69; physiological direction left-to-right; experimental; PMID:34185806)
- Bos taurus (Bovine): RAD23A, Lysine-specific demethylase RAD23A (A3KMV2; physiological direction left-to-right; by similarity); RAD23B, Lysine-specific demethylase RAD23B (Q29RK4; physiological direction left-to-right; by similarity)
- Rattus norvegicus (Rat): Rad23b, Lysine-specific demethylase RAD23B (Q4KMA2; physiological direction left-to-right; by similarity)

Literature: PMID:32209475, PMID:34185806
